Protein: TCF21 (transcription factor 21)
Species: Homo sapiens
Database: PhosphoSitePlus regulatory sites
Protein type: DEACETYLASE; DNA-binding; Deacetylase; Motility/polarity/chemotaxis; Nuclear receptor co-regulator
UniProt: O43680

Modified sites with a known effect (1):
- K24 sumoylation: MLECDGLkMDSNKEF | function: protein stabilization; molecular association, regulation; ubiquitination | process: cell cycle regulation; carcinogenesis, inhibited; cell growth, inhibited; transcription, inhibited | protein binding: HDAC1 (induced); HDAC2 (induced) | note: inhibits ubiquitination, induces HDAC1/2 recruitment to promoter through binding to HDAC1/2 | PMID 27028856
